PON2: innate immunity interactions
Curated in InnateDB. Organism: Homo sapiens.

ADRB2 interacts with PON2 (physical association). coimmunoprecipitation, epithelial cell, embryonic kidney cell line, PMID 23798571; affinity chromatography technology, PMID 23798571